MNXR114881: 16alpha-hydroxysteroid dehydrogenase

Reaction: NAD(P) + 16alpha-Hydroxysteroid = NAD(P)H + 16-Oxosteroid
Not balanced or not checked.
Compounds:
- NAD(P) (MNXM137; metacycM:NAD-P-OR-NOP), C21H25N7O14P2*, charge -1, SMILES [*]O[C@@H]1[C@H](O)[C@@H](COP(=O)([O-])OP(=O)([O-])OC[C@H]2O[C@@H]([N+]3=CC=CC(C(N)=O)=C3)[C@H](O)[C@@H]2O)O[C@H]1N1C=NC2=C(N)N=CN=C21
- 16alpha-Hydroxysteroid (MNXM735125; keggC:C01090), C19H32O2, charge 0, SMILES CC12CCC3C(CCC4CC(O)CCC43C)C1C[C@@H](O)C2
- NAD(P)H (MNXM162231; metacycM:NADH-P-OR-NOP), C21H26N7O14P2*, charge -2, SMILES [*]O[C@@H]1[C@H](O)[C@@H](COP(=O)([O-])OP(=O)([O-])OC[C@H]2O[C@@H](N3C=CCC(C(N)=O)=C3)[C@H](O)[C@@H]2O)O[C@H]1N1C=NC2=C1N=CN=C2N
- 16-Oxosteroid (MNXM734366; keggC:C01986), C19H30O2, charge 0, SMILES CC12CCC3C(CCC4CC(O)CCC43C)C1CC(=O)C2
EC numbers: 1.1.1.147 (16alpha-hydroxysteroid dehydrogenase)

The same reaction in each source database:
- MetaCyc 1.1.1.147-RXN: NAD(P)+ + 16-alpha-hydroxysteroid = NAD(P)H + 16-oxosteroid + H+
- ModelSEED rxn16857 (16alpha-hydroxysteroid dehydrogenase; 1.1.1.147-RXN.c; 16alpha-hydroxy steroid dehydrogenase; 16alpha-hydroxysteroid:NAD(P)+ 16-oxidoreductase): 16alpha-Hydroxysteroid + NAD-P-OR-NOP = H+ + 16-Oxosteroid + NADH-P-OR-NOP
